MNXR197646: reaction in the MetaNetX namespace

Reaction: UDP (MNXM1102128) + cyanidin 3-O-[2"-O-xylosyl) 6"-O-(p-coumaroyl) glucoside (MNXM1368980) + H(+) (MNXM1) = UDP-alpha-D-xylose (MNXM1363954) + Cyanidin 3-O-(6-O-p-coumaroyl)glucoside (MNXM1368588)
Mass and charge balanced.
Compounds:
- UDP (MNXM1102128; chebi:58223), C9H11N2O12P2, charge -3, SMILES O=C1C=CN([C@@H]2O[C@H](COP(=O)([O-])OP(=O)([O-])[O-])[C@@H](O)[C@H]2O)C(=O)N1
- cyanidin 3-O-[2"-O-xylosyl) 6"-O-(p-coumaroyl) glucoside (MNXM1368980; seedM:cpd34263), C35H34O17, charge 0, SMILES O=C(/C=C/C1=CC=C(O)C=C1)OC[C@H]1O[C@@H](OC2=C(C3=CC=C(O)C(O)=C3)OC3=CC(O)=CC(=O)C3=C2)[C@H](O[C@@H]2OC[C@@H](O)[C@H](O)[C@H]2O)[C@@H](O)[C@@H]1O
- H(+) (MNXM1; mnx:PROTON), H, charge 1, SMILES [H+]
- UDP-alpha-D-xylose (MNXM1363954; chebi:57632), C14H20N2O16P2, charge -2, SMILES O=C1C=CN([C@@H]2O[C@H](COP(=O)([O-])OP(=O)([O-])O[C@H]3OC[C@@H](O)[C@H](O)[C@H]3O)[C@@H](O)[C@H]2O)C(=O)N1
- Cyanidin 3-O-(6-O-p-coumaroyl)glucoside (MNXM1368588; seedM:cpd08878), C30H26O13, charge 0, SMILES O=C(/C=C/C1=CC=C(O)C=C1)OC[C@H]1O[C@@H](OC2=C(C3=CC=C(O)C(O)=C3)OC3=CC(O)=CC(=O)C3=C2)[C@H](O)[C@@H](O)[C@@H]1O
EC numbers: 2.4.2.-

The same reaction in each source database:
- ModelSEED rxn41346: UDP-xylose + Cyanidin 3-O-(6-O-p-coumaroyl)glucoside = UDP + cpd34263
